cell adhesion
Organism: Homo sapiens
Source: ICELLNET, functional category of intercellular communication
Parent category: receptor

Members (56):
- ADGRA2, ADGRB1, ADGRE5, ADGRL3, CADM4, CD177, CD38, CD47, CD63, CEACAM1, CEACAM5, CEACAM6, DCC, DSCAM, DSG3, DSG4, IGDCC3, IGDCC4, ISLR2, ITGA1, ITGA2, ITGA2B, ITGA3, ITGA4, ITGA5, ITGA6, ITGA7, ITGA8, ITGA9, ITGAD, ITGAE, ITGAL, ITGAM, ITGAV, ITGAX, ITGB1, ITGB2, ITGB3, ITGB5, ITGB7, KLRG1, LRP1, MCAM, NEO1, NRCAM, PTPRD, PTPRF, PTPRJ, PTPRK, PTPRM
- PTPRS, PTPRT, SDC1, SDC2, SELL, SELP